One-carbon Metabolism
Organism: Homo sapiens
SIGNOR pathway: SIGNOR-FM

One-carbon (1C) metabolism, mediated by the folate cofactor, supports multiple physiological processes. These include biosynthesis (purines and thymidine), amino acid homeostasis (glycine, serine, and methionine) and epigenetic maintenance.

Causal relations, from stimulus to outcome:
glycine (small molecule) [extracellular] up-regulates the quantity of (6R)-5,10-methylenetetrahydrofolate(2-) (small molecule) as its precursor.
  Evidence (PMID 16051266; Homo sapiens): The glycine cleavage system is a mitochondrial multienzyme system composed of four proteins termed P, H, T and L-protein, and catalyzes the reversible oxidation of glycine yielding carbon dioxide, ammonia, 5,10-methylenetetrahydrofolate (5,10-CH2-H4folate), and reduced pyridine nucleotide.

Food intake (phenotype) [extracellular] up-regulates folic acid (small molecule) (indirect).
  Evidence (PMID 19706381; Homo sapiens): The U.S. Reference Daily Intake (Daily Value) for FA is 0.4 mg for adults to aid in the prevention of birth defects and anemia, or double this amount for pregnant or lactating women.

DHFR (Dihydrofolate reductase) down-regulates the quantity of dihydrofolate(2-) (small molecule) by chemical modification.
  Evidence (PMID 21876184; Homo sapiens): Human dihydrofolate reductase (DHFR) was previously thought to be the only enzyme capable of the reduction of dihydrofolate to tetrahydrofolate; an essential reaction necessary to ensure a continuous supply of biologically active folate.

DHFR up-regulates the quantity of (6S)-5,6,7,8-tetrahydrofolate(2-) (small molecule) by chemical modification.
  Evidence (PMID 21876184; Homo sapiens): Human dihydrofolate reductase (DHFR) was previously thought to be the only enzyme capable of the reduction of dihydrofolate to tetrahydrofolate; an essential reaction necessary to ensure a continuous supply of biologically active folate.

TYMS (Thymidylate synthase) up-regulates Purine_biosynthesis (phenotype).
  Evidence (PMID 21876188; Homo sapiens): In this pathway, 5,10-methyleneTHF, a one-carbon donor, is generated from serine by SHMT and used for the conversion of dUMP to dTMP in a reaction catalyzed by TYMS.

TYMS up-regulates the quantity of dihydrofolate(2-) (small molecule) by chemical modification.
  Evidence (PMID 21876188; Homo sapiens): In this pathway, 5,10-methyleneTHF, a one-carbon donor, is generated from serine by SHMT and used for the conversion of dUMP to dTMP in a reaction catalyzed by TYMS. The TYMS-catalyzed reaction generates dihydrofolate, which is converted to THF in an NADPH-dependent manner by DHFR.

MTHFD1 (C-1-tetrahydrofolate synthase, cytoplasmic) up-regulates the quantity of 10-formyltetrahydrofolate(2-) (small molecule) by chemical modification.
  Evidence (PMID 18767138; in vitro): Methylenetetrahydrofolate dehydrogenase)methenyltetrahydrofolate cyclohydrolase)formyltetrahydrofolate synthetase (MTHFD1) is a trifunctional enzyme that interconverts tetrahydrofolate (THF) derivatives for nucleotide synthesis. The Arg653Gln substitution is located in the synthetase domain, which catalyzes the magnesium adenosine triphosphate (MgATP)-dependent production of formylTHF from THF and formate

MTHFD1 up-regulates the quantity of formate (small molecule) by chemical modification.
  Evidence (PMID 18767138; in vitro): Methylenetetrahydrofolate dehydrogenase)methenyltetrahydrofolate cyclohydrolase)formyltetrahydrofolate synthetase (MTHFD1) is a trifunctional enzyme that interconverts tetrahydrofolate (THF) derivatives for nucleotide synthesis. The Arg653Gln substitution is located in the synthetase domain, which catalyzes the magnesium adenosine triphosphate (MgATP)-dependent production of formylTHF from THF and formate

MTHFD1 up-regulates the quantity of (6R)-5,10-methenyltetrahydrofolate (small molecule) by chemical modification.
  Evidence (PMID 18767138; in vitro): Methylenetetrahydrofolate dehydrogenase)methenyltetrahydrofolate cyclohydrolase)formyltetrahydrofolate synthetase (MTHFD1) is a trifunctional enzyme that interconverts tetrahydrofolate (THF) derivatives for nucleotide synthesis. The Arg653Gln substitution is located in the synthetase domain, which catalyzes the magnesium adenosine triphosphate (MgATP)-dependent production of formylTHF from THF and formate

SHMT1 (Serine hydroxymethyltransferase, cytosolic) up-regulates the quantity of glycine (small molecule) [extracellular] by chemical modification.
  Evidence (PMID 32439610; Homo sapiens): Serine catabolism initiated by serine hydroxymethyltransferase (SHMT) transfers thegamma-carbon amino acid side chain to THF, forming glycine and 5,10-methylene-THF (me-THF) (Fig. 1). The cytosolic (SHMT1) and mitochondrial (SHMT2) isoforms perform the same reactions.

SHMT1 up-regulates the quantity of (6R)-5,10-methylenetetrahydrofolate(2-) (small molecule) by chemical modification.
  Evidence (PMID 32439610; Homo sapiens): Serine catabolism initiated by serine hydroxymethyltransferase (SHMT) transfers thegamma-carbon amino acid side chain to THF, forming glycine and 5,10-methylene-THF (me-THF) (Fig. 1). The cytosolic (SHMT1) and mitochondrial (SHMT2) isoforms perform the same reactions.

SHMT2 (Serine hydroxymethyltransferase, mitochondrial) up-regulates the quantity of glycine (small molecule) [extracellular] by chemical modification.
  Evidence (PMID 32439610; Homo sapiens): Serine catabolism initiated by serine hydroxymethyltransferase (SHMT) transfers thegamma-carbon amino acid side chain to THF, forming glycine and 5,10-methylene-THF (me-THF) (Fig. 1). The cytosolic (SHMT1) and mitochondrial (SHMT2) isoforms perform the same reactions.

SHMT2 up-regulates the quantity of (6R)-5,10-methylenetetrahydrofolate(2-) (small molecule) by chemical modification.
  Evidence (PMID 32439610; Homo sapiens): Serine catabolism initiated by serine hydroxymethyltransferase (SHMT) transfers thegamma-carbon amino acid side chain to THF, forming glycine and 5,10-methylene-THF (me-THF) (Fig. 1). The cytosolic (SHMT1) and mitochondrial (SHMT2) isoforms perform the same reactions.

MTHFR (Methylenetetrahydrofolate reductase (NADPH)) up-regulates Chromatine_condensation (phenotype) (indirect).
  Evidence (PMID 24769206; Homo sapiens, HeLa cell): MTHFR promotes heterochromatin maintenance at the centromeric region.

MTHFR up-regulates the quantity of (6S)-5-methyltetrahydrofolate(2-) (small molecule) by chemical modification.
  Evidence (PMID 10720211; Homo sapiens): Methylenetetrahydrofolate reductase (MTHFR) plays a central role in the folate cycle and contributes to the metabolism of the amino acid homocysteine. It catalyzes the reduction of 5,10-methylenetetrahydrofolate to 5-methyltetrahydrofolate, thus generating the active form of folate required for remethylation of homocysteine to methionine.

MTR (Methionine synthase) down-regulates the quantity of homocysteine (small molecule) by chemical modification.
  Evidence (PMID 10520212; Homo sapiens): Methionine synthase is a vitamin B12-dependent enzyme that catalyses the remethylation of homocysteine to methionine. Therefore, defects in this enzyme may result in elevated homocysteine levels.

MTR up-regulates the quantity of methionine (small molecule) by chemical modification.
  Evidence (PMID 10520212; Homo sapiens): Methionine synthase is a vitamin B12-dependent enzyme that catalyses the remethylation of homocysteine to methionine. Therefore, defects in this enzyme may result in elevated homocysteine levels.

SFXN1 (Sideroflexin-1) up-regulates the quantity of L-serine (chemical) by relocalization.
  Evidence (PMID 30442778; Homo sapiens): SFXN1 is a mitochondrial serine transporter required for one-carbon metabolism.

Glycine cleavage system (complex: DLD, GLDC, GCSH, AMT) down-regulates the quantity of glycine (small molecule) [extracellular] by chemical modification.
  Evidence (PMID 16051266; Homo sapiens): The glycine cleavage system is a mitochondrial multienzyme system composed of four proteins termed P, H, T and L-protein, and catalyzes the reversible oxidation of glycine yielding carbon dioxide, ammonia, 5,10-methylenetetrahydrofolate (5,10-CH2-H4folate), and reduced pyridine nucleotide.

Glycine cleavage system (complex) up-regulates the quantity of (6R)-5,10-methylenetetrahydrofolate(2-) (small molecule) by chemical modification.
  Evidence (PMID 16051266; Homo sapiens): The glycine cleavage system is a mitochondrial multienzyme system composed of four proteins termed P, H, T and L-protein, and catalyzes the reversible oxidation of glycine yielding carbon dioxide, ammonia, 5,10-methylenetetrahydrofolate (5,10-CH2-H4folate), and reduced pyridine nucleotide.

Glycine cleavage system (complex) up-regulates the quantity of carbon dioxide (small molecule) by chemical modification.
  Evidence (PMID 16051266; Homo sapiens): The glycine cleavage system is a mitochondrial multienzyme system composed of four proteins termed P, H, T and L-protein, and catalyzes the reversible oxidation of glycine yielding carbon dioxide, ammonia, 5,10-methylenetetrahydrofolate (5,10-CH2-H4folate), and reduced pyridine nucleotide.

(6R)-5,10-methylenetetrahydrofolate(2-) (small molecule) up-regulates the quantity of (6R)-5,10-methenyltetrahydrofolate (small molecule) as its precursor.
  Evidence (PMID 18767138; Homo sapiens): Methylenetetrahydrofolate dehydrogenase)methenyltetrahydrofolate cyclohydrolase)formyltetrahydrofolate synthetase (MTHFD1) is a trifunctional enzyme that interconverts tetrahydrofolate (THF) derivatives for nucleotide synthesis. The Arg653Gln substitution is located in the synthetase domain, which catalyzes the magnesium adenosine triphosphate (MgATP)-dependent production of formylTHF from THF and formate

(6R)-5,10-methylenetetrahydrofolate(2-) (small molecule) up-regulates the quantity of (6S)-5-methyltetrahydrofolate(2-) (small molecule) as its precursor.
  Evidence (PMID 10720211; Homo sapiens): Methylenetetrahydrofolate reductase (MTHFR) plays a central role in the folate cycle and contributes to the metabolism of the amino acid homocysteine. It catalyzes the reduction of 5,10-methylenetetrahydrofolate to 5-methyltetrahydrofolate, thus generating the active form of folate required for remethylation of homocysteine to methionine.

(6R)-5,10-methylenetetrahydrofolate(2-) (small molecule) up-regulates the quantity of dihydrofolate(2-) (small molecule) as its precursor.
  Evidence (PMID 21876188; Homo sapiens): In this pathway, 5,10-methyleneTHF, a one-carbon donor, is generated from serine by SHMT and used for the conversion of dUMP to dTMP in a reaction catalyzed by TYMS. The TYMS-catalyzed reaction generates dihydrofolate, which is converted to THF in an NADPH-dependent manner by DHFR.

L-serine (chemical) up-regulates the quantity of glycine (small molecule) [extracellular] as its precursor.
  Evidence (PMID 32439610; Homo sapiens): Serine catabolism initiated by serine hydroxymethyltransferase (SHMT) transfers thegamma-carbon amino acid side chain to THF, forming glycine and 5,10-methylene-THF (me-THF) (Fig. 1). The cytosolic (SHMT1) and mitochondrial (SHMT2) isoforms perform the same reactions.

L-serine (chemical) up-regulates the quantity of pyruvate (small molecule) as its precursor.
  Evidence (PMID 12393813; Mus musculus, brain): High levels of d-serine occur in the brain, challenging the notion that d-amino acids would not be present or play a role in mammals. d-serine levels in the brain are even higher than many l-amino acids, such as asparagine, valine, isoleucine, and tryptophan, among others. d-serine is synthesized by a serine racemase (SR) enzyme, which directly converts l- to d-serine. We now report that SR is a bifunctional enzyme, producing both d-serine and pyruvate in cultured cells and in vitro. Transfection of SR into HEK 293 cells elicits synthesis of d-serine and augmented release of pyruvate to culture media.

homocysteine (small molecule) up-regulates the quantity of methionine (small molecule) as its precursor.
  Evidence (PMID 10520212; Homo sapiens): Methionine synthase is a vitamin B12-dependent enzyme that catalyses the remethylation of homocysteine to methionine. Therefore, defects in this enzyme may result in elevated homocysteine levels.

(6S)-5-methyltetrahydrofolate(2-) (small molecule) up-regulates the quantity of methionine (small molecule) as its precursor.
  Evidence (PMID 10720211; Homo sapiens): Methylenetetrahydrofolate reductase (MTHFR) plays a central role in the folate cycle and contributes to the metabolism of the amino acid homocysteine. It catalyzes the reduction of 5,10-methylenetetrahydrofolate to 5-methyltetrahydrofolate, thus generating the active form of folate required for remethylation of homocysteine to methionine.

folic acid (small molecule) up-regulates the quantity of dihydrofolate(2-) (small molecule) as its precursor.
  Evidence (PMID 19706381; Homo sapiens, hepatocyte): However, since the synthesis of folic acid (FA, pteroylglutamic acid) as a provitamin in 1945, DHFR has taken on another role: reduction of FA to 7,8-DHF (Fig. 1)

dihydrofolate(2-) (small molecule) up-regulates the quantity of (6S)-5,6,7,8-tetrahydrofolate(2-) (small molecule) as its precursor.
  Evidence (PMID 21876184; Homo sapiens): Human dihydrofolate reductase (DHFR) was previously thought to be the only enzyme capable of the reduction of dihydrofolate to tetrahydrofolate; an essential reaction necessary to ensure a continuous supply of biologically active folate.

(6S)-5,6,7,8-tetrahydrofolate(2-) (small molecule) up-regulates the quantity of (6R)-5,10-methylenetetrahydrofolate(2-) (small molecule) as its precursor.
  Evidence (PMID 32439610; Homo sapiens): Serine catabolism initiated by serine hydroxymethyltransferase (SHMT) transfers thegamma-carbon amino acid side chain to THF, forming glycine and 5,10-methylene-THF (me-THF) (Fig. 1). The cytosolic (SHMT1) and mitochondrial (SHMT2) isoforms perform the same reactions.

10-formyltetrahydrofolate(2-) (small molecule) up-regulates the quantity of formate (small molecule) as its precursor.
  Evidence (PMID 18767138; Homo sapiens): Methylenetetrahydrofolate dehydrogenase)methenyltetrahydrofolate cyclohydrolase)formyltetrahydrofolate synthetase (MTHFD1) is a trifunctional enzyme that interconverts tetrahydrofolate (THF) derivatives for nucleotide synthesis. The Arg653Gln substitution is located in the synthetase domain, which catalyzes the magnesium adenosine triphosphate (MgATP)-dependent production of formylTHF from THF and formate

(6R)-5,10-methenyltetrahydrofolate (small molecule) up-regulates the quantity of 10-formyltetrahydrofolate(2-) (small molecule) as its precursor.
  Evidence (PMID 18767138; Homo sapiens): Methylenetetrahydrofolate dehydrogenase)methenyltetrahydrofolate cyclohydrolase)formyltetrahydrofolate synthetase (MTHFD1) is a trifunctional enzyme that interconverts tetrahydrofolate (THF) derivatives for nucleotide synthesis. The Arg653Gln substitution is located in the synthetase domain, which catalyzes the magnesium adenosine triphosphate (MgATP)-dependent production of formylTHF from THF and formate

Genes: AMT, DHFR, DLD, GCSH, GLDC, MTHFD1, MTHFR, MTR, SFXN1, SHMT1, SHMT2, TYMS